propargyl alcohol
Rattus norvegicus, Comparative Toxicogenomics Database, MeSH C028255

Interactions in context:
- CYP2E1 protein results in increased metabolism of propargyl alcohol (PMID 11306107)
